Pathway figure: Neurodegeneration of cortical-striatal neural pathways in human juvenile HD brain: dysregulation of HTT protein interactors
Paper: Dysregulation of huntingtin interacting protein networks in human juvenile Huntington's disease brain. Sonia Podvin, et al. J Huntingtons Dis. 2025 Nov;14(4). PMC12602727, F10

Caption: Neurodegeneration of cortical-striatal neural pathways in human juvenile HD brain: dysregulation of HTT protein interactors. (a) Normal cortical-striatal brain pathway for regulation of motor movement. The motor cortex regulates motor movements by excitatory glutamatergic innervation of the striatum containing the putamen region. Striatal neurons provide inhibitory GABAergic innervation to the globus pallidus, which regulates the thalamus's excitatory glutamatergic input to the cortex.33–35 (b) In HD, mutant HTT gene results in degeneration of cortical-striatal pathway regions and changes in the spectrum of HTT protein interactors. The mutant HTT gene of HD results in degeneration of the cortical-striatal pathway, with loss of cortical-striatal connections and altered thalamus excitatory input to the cortex.33–35 These HD degenerating cortical-striatal pathway regions of cortex (BA4 and BA6 regions) and putamen, an area within the striatum, contain changes in the spectrum of HTT interactome protein complexes as shown by this study
